Cblc (MGI:MGI:1931457)
Organism: Mus musculus
Type: Gene Ontology causal activity model

Annotated activities:
- Cblc acts causally upstream of or within ubiquitin-dependent protein catabolic process [sequence orthology: PMID 11162497]
- Cblc has ubiquitin protein ligase activity [sequence orthology: PMID 11162497]
Other statements:
- Cblc (part of ubiquitin ligase complex) [sequence orthology: PMID 11162497]